A human disease entry

[Genes]
- G6PD (glucose-6-phosphate dehydrogenase)

[Pathways]
- Glutathione metabolism (hsa00480)

[Networks]
- Glutathione biosynthesis (nt06026)

Name of this disease: Glucose 6-phosphate dehydrogenase deficiency
KEGG disease H01375
Category: Inherited metabolic disorder

Glucose-6-phosphate dehydrogenase (G6PD) deficiency is an X-linked, hereditary disorder due to mutations in the G6PD gene, resulting in protein variants with different levels of enzyme activity, that are associated with a wide range of biochemical and clinical phenotypes. G6PD deficiency is the most common enzymatic disorder in humans. It is estimated that about 400 million people are affected by this deficiency. More than 400 biochemical variants of G6PD deficiency have since been defined, and grouped into five classes based on enzyme activity and clinical manifestations. The most common clinical manifestations are neonatal jaundice and acute haemolytic anaemia, which in most patients is triggered by an exogenous agent. A G6PD-deficient patient lacks the ability to protect red blood cells against oxidative stresses from certain drugs, infections, metabolic conditions, and ingestion of fava beans.

[Parent group]
- Other phagocyte defects
- Disorders of innate immunity
- Primary immunodeficiency disease
- Anemia due to disorders of glutathione metabolism
- Congenital nonspherocytic hemolytic anemia

[Classification]
- Human diseases in ICD-11 classification > 05 Endocrine, nutritional or metabolic diseases > Metabolic disorders > Inborn errors of metabolism > 5C51  Inborn errors of carbohydrate metabolism
- Pathway-based classification of diseases > Amino acid metabolism > nt06026  Glutathione biosynthesis

[Cross-references]
- ICD-11: 5C51.3
- MeSH: D005955
- OMIM: 300908

[References]
- Cappellini MD and Fiorelli G. Glucose-6-phosphate dehydrogenase deficiency. Lancet 371:64-74 (2008) PMID:18177777 [Common mutations, Drugs and Chemicals Associated With Hemolysis in G6PD Deficiency]
- Ronquist G and Theodorsson E. Inherited, non-spherocytic haemolysis due to deficiency of glucose-6-phosphate dehydrogenase. Scand J Clin Lab Invest 67:105-11 (2007) doi:10.1080/00365510601047910
- Elyassi AR and Rowshan HH. Perioperative management of the glucose-6-phosphate dehydrogenase deficient patient: a review of literature. Anesth Prog 56:86-91 (2009) PMID:19769422 [Drugs and Chemicals Associated With Hemolysis in G6PD Deficiency]
